# C1b-C1c:*-O1a:C1a+C2c-C1a+C2c
KEGG reaction class RC02232 (atom-type changes at the reaction centre, the different atoms and the matched atoms)

## Substrate-product pairs
  Tamoxifen / alpha-Hydroxytamoxifen
  N-Desmethyltamoxifen / alpha-Hydroxy-N-desmethyltamoxifen

## Reactions
  Tamoxifen + NADPH + Oxygen + H+ <=> alpha-Hydroxytamoxifen + NADP+ + H2O (R08271)
  N-Desmethyltamoxifen + NADPH + H+ + Oxygen <=> alpha-Hydroxy-N-desmethyltamoxifen + H2O + NADP+ (R08274)

## Pathways
  Drug metabolism - cytochrome P450 (rn00982)

## Orthologs
  cytochrome P450 family 3 subfamily A4 [EC:1.14.13.32 1.14.14.55 1.14.14.56 1.14.14.57 1.14.14.73 1.14.14.-] (K17689)
